Falcarinone
KEGG compound C08451
Also called: (Z)-1,9-Heptadecadiene-4,6-diyn-3-one

Properties
  Formula: C17H22O
  Exact mass: 242.1671
  Mol weight: 242.36

Classification
  Lipids > FA  Fatty acyls > FA12 Oxygenated hydrocarbons

Cross-references
  CAS: 4117-11-7
  PubChem: 10644
  LIPIDMAPS: LMFA12000336
  KNApSAcK: C00001285
  NIKKAJI: J15.792I
